probable major facilitator superfamily (MFS) transporter probable MFS transporter (PA3573)

Organism: Pseudomonas aeruginosa PAO1
Location: Cytoplasmic Membrane
General function: transmembrane transport, transport
Specific function: transporter activity

Gene Ontology:
Component: integral component of membrane
Function: transporter activity
Process: transmembrane transport; transport